Avermectin A2b monosaccharide (cpd08755) in ModelSEED biochemistry

formula C41H62O12, charge 0, mass 746.0; SMILES CO[C@H]1C[C@H](O[C@@H]2/C(C)=C/C[C@@H]3C[C@@H](C[C@]4(C[C@H](O)[C@H](C)[C@@H](C(C)C)O4)O3)OC(=O)[C@@H]3C=C(C)[C@@H](OC)[C@H]4OC/C(=C\C=C\[C@@H]2C)[C@]43O)O[C@@H](C)[C@@H]1O; InChIKey GXBZQGMJJGJFFX-XDVLZLKUSA-N

KEGG C11958

Formed in:
- dTDP-L-oleandrose + Avermectin A2b aglycone <=> H+ + dTDP + Avermectin A2b monosaccharide (rxn04355, EC 2.4.1.-)
Consumed in:
- dTDP-L-oleandrose + Avermectin A2b monosaccharide <=> H+ + dTDP + Avermectin A2b (rxn04356, EC 2.4.1.-)